DYRK1B
Type: protein
Organism: Homo sapiens
Identifier: Q9Y463
Protein name: Dual specificity tyrosine-phosphorylation-regulated kinase 1B

Targets:
1. DYRK1B up-regulates MEF2C (indirect). PMID 15546868
2. DYRK1B down-regulates Apoptosis (phenotype) (indirect). PMID 15851482
3. DYRK1B up-regulates the activity of CDKN1A by phosphorylation at Ser153. PMID 15851482
4. DYRK1B up-regulates CDKN1B by phosphorylation at Ser10. PMID 15546868
5. DYRK1B up-regulates DYRK1B by phosphorylation at Tyr271, Tyr273. PMID 10910078
6. DYRK1B up-regulates HNF1A by phosphorylation at Ser249. PMID 11980910
7. DYRK1B down-regulates CCND1 by phosphorylation at Thr288. PMID 17046823, PMID 15546868
8. DYRK1B down-regulates the activity of GYS1 by phosphorylation at Ser641. PMID 14593110
9. DYRK1B down-regulates the activity of HDAC5 by phosphorylation at Ser279. PMID 15546868
10. DYRK1B down-regulates HDAC9 by phosphorylation at Ser240. PMID 15546868
11. DYRK1B down-regulates the activity of ID2 by phosphorylation at Thr27. PMID 26735018
12. DYRK1B destabilizes NKX3-1 by phosphorylation at Ser185. PMID 25777618